Reaction: H+ + NADPH + 3,5-Diiodo-L-tyrosine <-> I- + L-Tyrosine + NADP+ (SABIO-RK)

Bos taurus: iodotyrosine deiodinase (EC 1.21.1.1), IYD (A7MBC8). Source: Purification and characterization of a flavoprotein from bovine thyroid with iodotyrosine deiodinase activity (PMID 500717).
  3,5-Diiodo-L-tyrosine + NADPH + H+ => L-Tyrosine + I- + NADP+; tissue thyroid gland; cofactor FAD
Homo sapiens: iodotyrosine deiodinase (EC 1.21.1.1), IYD (Q6PHW0). Source: Iodotyrosine dehalogenase 1 (DEHAL1) is a transmembrane protein involved in the recycling of iodide close to the thyroglobulin iodination site (PMID 15289438).
  3,5-Diiodo-L-tyrosine + H+ + NADPH => I- + NADP+ + L-Tyrosine; tissue thyroid gland; rate law Michaelis-Menten; recombinant; concentration(unknown compound) 0.2 mg/ml, concentration(NADPH) 0.0001 M, concentration(3,5-Diiodo-L-tyrosine) 0 to 1e-05 M, Km(3,5-Diiodo-L-tyrosine) 2.67e-06 M, Vmax 8.833e-09 mol s^-1 g^-1
Homo sapiens: iodotyrosine deiodinase (EC 1.21.1.1), IYD (Q6PHW0). Source: A switch between one- and two-electron chemistry of the human flavoprotein iodotyrosine deiodinase is controlled by substrate (PMID 25395621).
  H+ + 3,5-Diiodo-L-tyrosine + NADPH => I- + NADP+ + L-Tyrosine; cofactor Reduced FMN